Pathway figure: Key enzymes of glucose metabolism (gluconeogenesis, green arrows), DNL (blue arrows), and FAO (orange arrows) are activated by TH (in red)
Paper: Thyroid hormone and the Liver. Lorraine Soares De Oliveira, et al. Hepatol Commun. 2025 Jan;9(1). PMC11661762, F2
Text mining of the figure suggests these Homo sapiens genes: FASN, ACY1, PDK4, UCP2

Caption: Key enzymes of glucose metabolism (gluconeogenesis, green arrows), DNL (blue arrows), and FAO (orange arrows) are activated by TH (in red). Glycolysis is a metabolic pathway that converts glucose into pyruvate. Gluconeogenesis is the metabolic process that synthesizes glucose from non-carbohydrate precursors. TH regulates key enzymes involved in these pathways, including G6PC and PEPCK. PEPCK is the rate-limiting step of gluconeogenesis and catalyzes the reaction of oxaloacetate to PEP. DNL is the process by which glucose or other carbohydrates are converted to fatty acids for triglyceride synthesis. Key enzymes activated by TH in this process include ACC, which catalyzes the carboxylation of acetyl-CoA to malonyl-CoA in the first step of DNL. Downstream of this reaction, FASN catalyzes the formation of palmitate, a long-chain fatty acid. Conversely, FAO is the process by which long-chain fatty acids are oxidized for energy during energy-deficient states. TH acts on CPT1, the rate-limiting enzyme of FAO. Additional enzymes regulated by TH critical for FAO include PDK4 and UCP2. Abbreviations: ACC, acetyl-CoA carboxylase; CPT1, carnitine palmitoyltransferase 1; DNL, de novo lipogenesis; FAO, fatty acid oxidation; FASN, fatty acid synthetase; PDK4, pyruvate dehydrogenase kinase 4; PEP, phosphoenolpyruvate; PEPCK, phosphoenolpyruvate carboxykinase 1; TH, thyroid hormone; UCP2, uncoupling protein 2
